References for The Light-driven Anion-translocating Molecular Machine (LAMM) Family (TC 2.B.150)
============================================================

Liu, S., H. Liu, J. Jiang, G. Liu, and J. Liu. (2025). Molecular machines for transmembrane ion transport. Chem Commun (Camb). [Epub: Ahead of Print]
Qu, H.T., A.P. Demchenko, I.O. Koshevoy, and P.T. Chou. (2025). Ion Translocation Driven by Electric Field Generated in Excited-State Reactions. Acc Chem Res 58: 2760-2769.